glutaryl-CoA dehydrogenase (ETF)
EC 1.3.8.6
Class: Oxidoreductases > Acting on the CH-CH group of donors > With a flavin as acceptor
Systematic name: glutaryl-CoA:electron-transfer flavoprotein 2,3-oxidoreductase (decarboxylating)
Also called: glutaryl coenzyme A dehydrogenase; glutaryl-CoA:(acceptor) 2,3-oxidoreductase (decarboxylating); glutaryl-CoA dehydrogenase

Reaction
* glutaryl-CoA + electron-transfer flavoprotein = crotonyl-CoA + CO2 + reduced electron-transfer flavoprotein (overall reaction)
* (1a) glutaryl-CoA + electron-transfer flavoprotein = (E)-glutaconyl-CoA + reduced electron-transfer flavoprotein
* (1b) (E)-glutaconyl-CoA = crotonyl-CoA + CO2

Reactions in KEGG
* Glutaryl-CoA + FAD <=> FADH2 + Crotonoyl-CoA + CO2 (R02487)
* Glutaryl-CoA + Electron-transferring flavoprotein <=> Crotonoyl-CoA + Reduced electron-transferring flavoprotein + CO2 (R02488)
* Glutaryl-CoA + Electron-transferring flavoprotein <=> Glutaconyl-1-CoA + Reduced electron-transferring flavoprotein (R10074)
* Glutaconyl-1-CoA <=> Crotonoyl-CoA + CO2 (R03028)

Substrates
* glutaryl-CoA; electron-transfer flavoprotein; (E)-glutaconyl-CoA

Products
* crotonyl-CoA; CO2; reduced electron-transfer flavoprotein; (E)-glutaconyl-CoA

Pathways
* Fatty acid degradation (map00071)
* Lysine degradation (map00310)
* Benzoate degradation (map00362)
* Tryptophan metabolism (map00380)
* Metabolic pathways (map01100)
* Biosynthesis of secondary metabolites (map01110)
* Microbial metabolism in diverse environments (map01120)

Comment
* Contains FAD. The enzyme catalyses the oxidation of glutaryl-CoA to glutaconyl-CoA (which remains bound to the enzyme), and the decarboxylation of the latter to crotonyl-CoA (cf. EC 7.2.4.5, glutaconyl-CoA decarboxylase). FAD is the electron acceptor in the oxidation of the substrate, and its reoxidation by electron-transfer flavoprotein completes the catalytic cycle. The anaerobic, sulfate-reducing bacterium Desulfococcus multivorans contains two glutaryl-CoA dehydrogenases: a decarboxylating enzyme (this entry), and a non-decarboxylating enzyme that only catalyses the oxidation to glutaconyl-CoA [EC 1.3.99.32, glutaryl-CoA dehydrogenase (acceptor)].

Orthologs
* glutaryl-CoA dehydrogenase (GCDH, gcdH, K00252): human GCDH

History
* EC 1.3.8.6 created 1972 as EC 1.3.99.7, transferred 2012 to EC 1.3.8.6, modified 2013, modified 2019

References
* Besrat A et al. Mammalian metabolism of glutaric acid. J Biol Chem 244:1461-7 (1969) PMID:4304226
* Hartel U et al. Purification of glutaryl-CoA dehydrogenase from Pseudomonas sp., an enzyme involved in the anaerobic degradation of benzoate. Arch Microbiol 159:174-81 (1993) PMID:8439237
* Dwyer TM et al. The functions of the flavin contact residues, alphaArg249 and betaTyr16, in human electron transfer flavoprotein. Biochim Biophys Acta 1433:139-52 (1999) PMID:10446367
* Rao KS et al. Kinetic mechanism of glutaryl-CoA dehydrogenase. Biochemistry 45:15853-61 (2006) PMID:17176108
